Organism: Escherichia coli K-12 MG1655
EC: 2.1.1.173, 2.1.1.264

Reactions
S-Adenosylmethionine + rRNA <=> S-Adenosylhomocysteine + rRNA containing N2-methylguanine

Metabolites
S-Adenosylhomocysteine; S-Adenosylmethionine

Protein: 23S rRNA mG2445 methyltransferase, SAM-dependent (rlmL, b0948, UniProt P75864)